MNXR148218: alkylmercury mercuric-lyase (alkane-forming)

Reaction: Hg(2+) + RH = Alkylmercury
Not balanced or not checked.
Compounds:
- Hg(2+) (MNXM1562; chebi:16793), Hg, charge 2, SMILES [Hg+2]
- RH (MNXM730255; seedM:cpd11855), *, charge 0, SMILES [*]
- Alkylmercury (MNXM739413; keggC:C01343), H3Hg*, charge 1, SMILES [H][*]([H])([H])[Hg+]
EC numbers: 4.99.1.2 (alkylmercury lyase)

The same reaction in each source database:
- ModelSEED rxn06405 (alkylmercury mercuric-lyase (alkane-forming); R03529; RHg+ mercuric-lyase): H+ + RHg+ = Hg2+ + RH
